Organism: Streptococcus agalactiae

Member: Tyrosine-protein phosphatase CpsB, gene cpsB, UniProt P0C0T7, EC 3.1.3.48
  O-phospho-L-tyrosyl-[protein] + H2O = L-tyrosyl-[protein] + phosphate [RHEA:10684]
  Cofactors: Mn(2+)
Member: Capsular polysaccharide biosynthesis protein CpsC, gene cpsC, UniProt P0C0T8
  Location: Cell membrane; Multi-pass membrane protein
  Function: Required for CpsD phosphorylation (By similarity). Involved in the regulation of capsular polysaccharide biosynthesis. May be part of a complex that directs the coordinated polymerization and export to the cell surface of the capsular polysaccharide (By similarity).
Member: Tyrosine-protein kinase CpsD, gene cpsD, UniProt P0C0T9, EC 2.7.10.2
  L-tyrosyl-[protein] + ATP = O-phospho-L-tyrosyl-[protein] + ADP + H(+) [RHEA:10596]
  Regulation: Dephosphorylated and activated by CpsB.
  Function: Involved in the regulation of capsular polysaccharide biosynthesis. Autophosphorylation of CpsD attenuates its activity and reduces the level of encapsulation. May be part of a complex that directs the coordinated polymerization and export to the cell surface of the capsular polysaccharide (By similarity).

Pathway: capsule polysaccharide biosynthesis (capsule biogenesis) in Streptococcus agalactiae.
